Compound: Pradimicinone I
KEGG compound C06777

Properties
- Formula: C28H23NO11
- Exact mass: 549.1271
- Mol weight: 549.48

Classification
- Lipids > PK  Polyketides > PK13 Aromatic polyketides > PK1312 Other aromatic polyketides

Cross-references
- CAS: 116276-03-0
- PubChem: 8997
- ChEBI: 8352
- KNApSAcK: C00016803
- NIKKAJI: J441.916B
